Candidate Homo sapiens genes, from OCR of the figure and alias matching: EGFR, SRC, GSK3B, CCR7, MMP2
Candidate Mus musculus genes, from OCR of the figure and alias matching: Egfr, Src, Gsk3b, ras, Ccr7, Mmp2

Caption: Multiple cellular signalling pathways mediate the effects of prostaglandin E2 (PGE2) and leukotriene B4 (LTB4) on the regulation of epithelial tumour cell proliferation, survival, and migration and invasion. PGE2 stimulates cell proliferation through multiple cascades in both colorectal cancer (CRC) and non-small-cell lung cancer cells. PGE2 also induces cell proliferation through a glycogen synthase kinase-3β (GSK3β)–β-catenin (β-cat) pathway in CRC cells or by the upregulation of aromatase in breast cancer cells. PGE2 inhibition of GSK3β reduces β-catenin phosphorylation and thereby prevents its degradation, leading to accumulation, nuclear translocation and functional activity of β-catenin. PGE2 promotes CRC cell survival by activating a PI3K–Akt– peroxisome proliferator-activated receptor-δ (PPARδ) cascade in vitro and in vivo. In addition, PGE2 induces CRC cell migration and invasion through β-arrestin-1–SRC–epidermal growth factor receptor (EGFR)–PI3K–Akt signalling in vitro and in vivo. PGE2 transactivation of EGFR also depends on the extracellular release of an EGF-like ligand in CRC cell lines and a normal gastric epithelial cell line. PGE2 also induces cell migration and invasion through an Erk–ETS1–matrix metalloproteinase 2 (MMP2) cascade in pancreatic cancer cell lines or through the upregulation of C-C chemokine receptor 7 (CCR7) in breast cancer cell lines. LTB4 stimulates cell proliferation and promotes cell survival through a BLT1–Erk pathway in CRC cell lines or through both Mek–Erk and PI3K–Akt pathways in human pancreatic cancer cell lines. P, phosphorylation.
Paper: Eicosanoids and cancer. Dingzhi Wang, et al. Nat Rev Cancer. ;10(3):181-193. PMC2898136, F3
Pathway figure: Eicosanoids and cancer
